Organism: Homo sapiens
Source: UniProt tissue, tissue

Members (4):
- EDN1, EDN2, EDN3, EDNRB

Category: Placental stem villi vessels